microRNA: mmu-miR-376b-3p
Species: Mus musculus
Database: miRTarBase
Content: experimentally tested microRNA to target interactions; genes are those of the organism named

Repressed targets with strong evidence (3):
- Hoxd10 (homeobox D10): Luciferase reporter assay, qRT-PCR; PMID 28123472
- Nfkbiz (nuclear factor of kappa light polypeptide gene enhancer in B cells inhibitor, zeta): Luciferase reporter assay, qRT-PCR, Western blot; PMID 26302774
- Stat3 (signal transducer and activator of transcription 3): Luciferase reporter assay, qRT-PCR, Western blot; PMID 26302774

Weak evidence from HITS-CLIP, PMID 21258322 (2):
Zfp113 Chmp1b2

Weak evidence from HITS-CLIP, PMID 23142080 (3):
Ccr2 Morf4l1 Zfp62

Weak evidence from HITS-CLIP, PMID 25083871 (4):
Pabpc5 Crebzf Pkib Arid3a
